Organism: Bacillus cereus (strain AH187)

Sub-pathway: sn-glycerol 3-phosphate from glycerol
Step 1 of 1: Glycerol kinase, gene glpK (BCAH187_A1195), UniProt B7HYU3, EC 2.7.1.30
  glycerol + ATP = sn-glycerol 3-phosphate + ADP + H(+) [RHEA:21644]
  Regulation: Activated by phosphorylation and inhibited by fructose 1,6-bisphosphate (FBP).
  Evidence for the pathway: by sequence model

Pathway: glycerol degradation via glycerol kinase pathway (polyol metabolism) in Bacillus cereus (strain AH187).
